Target: ITM2B
Organism: Homo sapiens
Identifier: Q9Y287
Protein name: Integral membrane protein 2B

Regulation collected from pathway and interaction resources:
BCL2 (Apoptosis regulator Bcl-2) inhibits ITM2B [Cui2007, HPRD, NetPath, SPIKE, Wang; PMID 12082633]
Signalling regulators without a cited paper, each inhibits ITM2B: BRI3 [Wang]
FOXP3 (Forkhead box protein P3) regulates transcription of ITM2B [HTRIdb; PMID 20554955]
hsa-miR-143 targets the mRNA of ITM2B [miRTarBase; PMID 33061450]
Binding partners, no direction known: APP [HINT, HPRD, IntAct; PMID 16027166, 34446781, 32814053]

Intercellular roles and location: adhesion, cell adhesion, cell surface, ecm, extracellular, intracellular, plasma membrane, plasma membrane transmembrane, secreted, transmembrane, transmembrane predicted
NetPath pathways: Interleukin-2 (IL-2)